Pathway figure: Cooperative participation of epigenomic and genomic alterations in the clinicopathological diversity of gastric adenocarcinomas: significance of cell adhesion and epithelial–mesenchymal transition-related signaling pathways
Paper: Cooperative participation of epigenomic and genomic alterations in the clinicopathological diversity of gastric adenocarcinomas: significance of cell adhesion and epithelial–mesenchymal transition-related signaling pathways. Menghan Yang, et al. Carcinogenesis. 2020 Nov;41(11):1473-1484. PMC7665242, F4
Automatic matches of the figure's words to Homo sapiens gene names (unchecked): HGF, EGFR, MAK

Caption: Schematically illustrated representative pathway maps, ‘E-cadherin signaling and its regulation in gastric cancer (FDR = 0.004 and P < 0.001)’ (A) and ‘Development_Regulation of EMT (FDR = 0.002 and P < 0.001)’ (B), in which epigenomically and genomically affected genes were accumulated in Cluster B1, by MetaCore software. Original pathway maps generated by MetaCore software have been simplified by eliminating items that were not correlated with genes affected epigenetically and/or genetically in our Cluster B1. Genes showing DNA methylation alterations and those showing genetic aberrations (SNVs, insertions/deletions and/or copy number aberrations) are indicated in red and blue, respectively.
